SynGO synapse annotation of Rims1
Organism: Mus musculus
Type: Gene Ontology causal activity model
Rationale: Using well characterized antibodies, it is demonstrated that RIM1 is present at the active zone. A knockout control is provided.. Experimental description: The quadruple homozygote floxed mice for RIM1αβ, RIM2αβγ, ELKS1α, and ELKS2α were generated by crossing single conditional knockout mice (Kaeser et al., 2008, Kaeser et al., 2009, Kaeser et al., 2011 and Liu et al., 2014).
Gene products: Rims1

Annotated activities:
1. activity of Rims1 [PMID 27537483]
   occurs in: presynaptic active zone cytoplasmic component (part of hippocampal formation) [PMID 27537483]